Regulon: BglR3 regulon
Species: Phenylobacterium zucineum HLK1
Database: RegPrecise 3
Biological process: Beta-glucosides utilization
Effector: Beta-glucoside; Glucose
Regulator family: LacI
Regulator locus tag: PHZ_c2927
Regulog: BglR3 - Caulobacterales
Regulator type: Transcription factor
Size: 2 genes in 2 operons
Method: comparative genomics reconstruction; positions are relative to the first gene's start codon

Regulated operons:
- bglT. Site: GCTCCGCCACGTCGTAGATC at -131 (score 6). Genes: bglT (PHZ_c2928): Putative beta-glucoside permease, MFS superfamily.
- bglR3. Site: GATCTACGACGTGGCGGAGC at 14 (score 6). Genes: bglR3 (PHZ_c2927): Transcriptional regulator of beta-glucoside utilization, LacI family.
